Automatic matches of the figure's words to Homo sapiens gene names (unchecked): PIK3CA, PIK3CB, PIK3CD, PIK3CG, PIK3R3, PIK3R4, PIK3R5, PIK3R6, PIK3R1, PIK3R2, AKT1, AKT2, AKT3, GSK3B, CHUK, IKBKB, IKBKG, IKBKE, TBK1, FOXO1, FOXO3, FOXO4, FOXO6, NFKB1, RELA, RELB, REL, NFKB2

Caption: Neuroprotective effect of flavonoids by activating the phosphoinositide 3-kinase pathway. PI3K, phosphoinositide 3-kinase; GSK-3β, glycogen synthase kinase 3β; Akt, protein kinase B; PIP2, phosphatidylinositol-3,4-biphosphate; PIP3, phosphatidylinositol-3,4,5-triphosphate; FOXO, forkhead box; NFκB, nuclear factor κB; IKK, IκB kinase.
Paper: Molecular Insight into the Therapeutic Promise of Flavonoids against Alzheimer’s Disease. Md. Sahab Uddin, et al. Molecules. 2020 Mar;25(6):1267. PMC7143946, F5
Pathway figure: Neuroprotective effect of flavonoids by activating the phosphoinositide 3-kinase pathway
